HLF (hepatic leukemia factor)
Signalling relations curated in SPIKE. Organism: Homo sapiens.

Interacts with: BATF (IP) [PMID 16189514]; CEBPG (IP) [PMID 16189514]; ATF4 (IP) [PMID 16189514]; DDIT3 (IP) [PMID 16189514]; TEF (IP) [PMID 16189514]